Category: Cerebrooculofacioskeletal Syndrome 1
Organism: Homo sapiens
Source: DisGeNet, disease

Members (4):
ERCC1, ERCC2, ERCC5, ERCC6